# hsa-miR-4667-3p

Organism: Mus musculus
Source: miRTarBase
Content: experimentally tested microRNA to target interactions; genes are those of the organism named

Weak evidence from HITS-CLIP聽, PMID 24038734 (1):
- Timp3 (tissue inhibitor of metalloproteinase 3)
